Drug: Midodrine hydrochloride (JAN/USP)
KEGG drug D01307
Also called: Pro-Amatine (TN)

## Properties
  Formula: C12H18N2O4. HCl
  Exact mass: 290.1033
  Mol weight: 290.74

## Efficacy
  Antihypotensive, alpha1-Adrenergic receptor agonist

## Targets
  ADRA1

## Pathways of the targets
  Calcium signaling pathway (hsa04020)
  Neuroactive ligand-receptor interaction (hsa04080)
  Vascular smooth muscle contraction (hsa04270)
  Salivary secretion (hsa04970)

## Interactions
  CYP inhibition: CYP2D6

## Class
  Cardiovascular agent
  DG01703  Cardiotonic
  DG01702  Phenethylamine cardiotonic
  DG01456  Adrenergic receptor agonist
  DG01450  alpha-Adrenergic receptor agonist
  DG01448  alpha1-Adrenergic receptor agonist
  Metabolizing enzyme inhibitor
  DG01645  CYP2D6 inhibitor

## Products
  MIDODRINE HYDROCHLORIDE (Advagen Pharma Limited), MIDODRINE HYDROCHLORIDE (Alembic Pharmaceuticals Limited), MIDODRINE HYDROCHLORIDE (Alembic Pharmaceuticals), MIDODRINE HYDROCHLORIDE (American Health Packaging), MIDODRINE HYDROCHLORIDE (Apotex Corp), MIDODRINE HYDROCHLORIDE (Aurobindo Pharma Limited), MIDODRINE HYDROCHLORIDE (AvKARE), MIDODRINE HYDROCHLORIDE (AvPAK), MIDODRINE HYDROCHLORIDE (Bryant Ranch Prepack), MIDODRINE HYDROCHLORIDE (Bryant Ranch Prepack), MIDODRINE HYDROCHLORIDE (Bryant Ranch Prepack), MIDODRINE HYDROCHLORIDE (Bryant Ranch Prepack), MIDODRINE HYDROCHLORIDE (Bryant Ranch Prepack), MIDODRINE HYDROCHLORIDE (Bryant Ranch Prepack), MIDODRINE HYDROCHLORIDE (Bryant Ranch Prepack), MIDODRINE HYDROCHLORIDE (Bryant Ranch Prepack), MIDODRINE HYDROCHLORIDE (Bryant Ranch Prepack), MIDODRINE HYDROCHLORIDE (Bryant Ranch Prepack), MIDODRINE HYDROCHLORIDE (Bryant Ranch Prepack), MIDODRINE HYDROCHLORIDE (Bryant Ranch Prepack), MIDODRINE HYDROCHLORIDE (Bryant Ranch Prepack), MIDODRINE HYDROCHLORIDE (Bryant Ranch Prepack), MIDODRINE HYDROCHLORIDE (Bryant Ranch Prepack), MIDODRINE HYDROCHLORIDE (Cardinal Health 107), MIDODRINE HYDROCHLORIDE (Cardinal Health 107), MIDODRINE HYDROCHLORIDE (Cardinal Health 107), MIDODRINE HYDROCHLORIDE (Coupler LLC), MIDODRINE HYDROCHLORIDE (Endo USA), MIDODRINE HYDROCHLORIDE (First Nation Group), MIDODRINE HYDROCHLORIDE (Golden State Medical Supply), MIDODRINE HYDROCHLORIDE (Lifestar Pharma LLC), MIDODRINE HYDROCHLORIDE (Major Pharmaceuticals), MIDODRINE HYDROCHLORIDE (McKesson Corporation DBA SKY Packaging), MIDODRINE HYDROCHLORIDE (Mylan Institutional), MIDODRINE HYDROCHLORIDE (Mylan Pharmaceuticals), MIDODRINE HYDROCHLORIDE (NCS HealthCare of KY), MIDODRINE HYDROCHLORIDE (NorthStar Rx LLC), MIDODRINE HYDROCHLORIDE (Novugen Pharma (USA) LLC), MIDODRINE HYDROCHLORIDE (PD-Rx Pharmaceuticals), MIDODRINE HYDROCHLORIDE (PD-Rx Pharmaceuticals), MIDODRINE HYDROCHLORIDE (PD-Rx Pharmaceuticals), MIDODRINE HYDROCHLORIDE (Proficient Rx LP), MIDODRINE HYDROCHLORIDE (Rising Pharma Holdings), MIDODRINE HYDROCHLORIDE (TruPharma), MIDODRINE HYDROCHLORIDE (Umasuto), MIDODRINE HYDROCHLORIDE (Upsher-Smith laboratories), MIDODRINE HYDROCHLORIDE (Xiromed), MIDODRINE HYDROCHLORIDE (Zydus Lifesciences Limited), MIDODRINE HYDROCHLORIDE (Zydus Pharmaceuticals (USA))

## Classification
  Anatomical Therapeutic Chemical (ATC) classification > C CARDIOVASCULAR SYSTEM > C01 CARDIAC THERAPY > C01C CARDIAC STIMULANTS EXCL. CARDIAC GLYCOSIDES > C01CA Adrenergic and dopaminergic agents > C01CA17 Midodrine
  USP drug classification > Cardiovascular Agents > Alpha-adrenergic Agonists > Midodrine
  Therapeutic category of drugs in Japan > 2  Agents affecting individual organs > 21  Cardiovascular agents > 216  Vasoconstrictors > 2160  Vasoconstrictors
  Drug groups > Cardiovascular agent > DG01703  Cardiotonic > DG01702  Phenethylamine cardiotonic > DG00224  Midodrine
  Drug groups > Cardiovascular agent > DG01456  Adrenergic receptor agonist > DG01450  alpha-Adrenergic receptor agonist > DG01448  alpha1-Adrenergic receptor agonist > DG00224  Midodrine
  Drug groups > Metabolizing enzyme inhibitor > DG01645  CYP2D6 inhibitor > DG00224  Midodrine
  Target-based classification of drugs > G Protein-coupled receptors > Rhodopsin family > Adrenaline > ADRA1
  Drug metabolizing enzymes and transporters [br08309.html] > Drug metabolizing enzymes

## Comment
  Phenethylamine derivative
  Active form of prodrug: Deglymidodrine
  Therapeutic category: 2160
  ATC code: C01CA17
  Chemical structure group: DG00224
  Product (DG00224): D01307<JP/US>

## Cross-references
  CAS: 3092-17-9
  PubChem: 7848370
  ChEBI: 31847
  LigandBox: D01307
